Reaction: 4a-Hydroxy-5,6,7,8-tetrahydropteridine (MNXM1096346) + L-dopa (MNXM279) = 5,6,7,8-tetrahydropteridine (MNXM1371545) + O2 (MNXM735438) + L-tyrosine (MNXM76)
Not balanced or not checked.
Compounds:
- 4a-Hydroxy-5,6,7,8-tetrahydropteridine (MNXM1096346; keggC:C22239), C6H10N4O, charge 0, SMILES OC12CN=CN=C1NCCN2
- L-dopa (MNXM279; chebi:57504), C9H11NO4, charge 0, SMILES [NH3+][C@@H](CC1=CC=C(O)C(O)=C1)C(=O)[O-]
- 5,6,7,8-tetrahydropteridine (MNXM1371545; chebi:28889), C6H8N4, charge 0, SMILES C1=NC=C2NCCNC2=N1
- O2 (MNXM735438; chebi:15379), O2, charge 0, SMILES O=O
- L-tyrosine (MNXM76; chebi:58315), C9H11NO3, charge 0, SMILES [NH3+][C@@H](CC1=CC=C(O)C=C1)C(=O)[O-]

The same reaction in each source database:
- KEGG: L-Tyrosine + Tetrahydropteridine + Oxygen <=> 3,4-Dihydroxy-L-phenylalanine + 4a-Hydroxy-5,6,7,8-tetrahydropteridine

Names: L-tyrosine,tetrahydropteridine:oxygen oxidoreductase (3-hydroxylating); tyrosine 3-monooxygenase
EC numbers: 1.14.16.2 (tyrosine 3-monooxygenase)
Source identifiers: KEGG R12541
MetaNetX MNXR163894
